Automatic matches of the figure's words to Homo sapiens gene names (unchecked): IGF1, MTOR, IGF1R, RICTOR, ALK, SMAD2, SMAD3, IL6

Caption: Maintenance and modulation of skeletal muscle mass are attributed to protein turnover. In blue, the insulin growth factor-1(IGF-1)–phosphoinositide−3−kinase (PI3K)–Akt/protein kinase B (PKB)–mammalian target of rapamycin (mTOR) pathway leading to protein synthesis. In red, the signaling pathway activated by myostatin that inhibits protein synthesis and reduces myotube size, leading to muscle wasting. In green, the role of inflammatory cytokines in protein degradation.
Paper: Cancer-Related Cachexia: The Vicious Circle between Inflammatory Cytokines, Skeletal Muscle, Lipid Metabolism and the Possible Role of Physical Training. Giuseppe Donato Mangano, et al. Int J Mol Sci. 2022 Mar;23(6):3004. PMC8949960, F1
Pathway figure: Cancer-Related Cachexia: The Vicious Circle between Inflammatory Cytokines, Skeletal Muscle, Lipid Metabolism and the Possible Role of Physical Training
